Chelerythrine
KEGG compound C12227

[Properties]
- Formula: C21H18NO4
- Exact mass: 348.1236
- Mol weight: 348.37

[Pathways]
- Isoquinoline alkaloid biosynthesis (map00950)
- Biosynthesis of secondary metabolites (map01110)

[Classification]
- Phytochemical compounds > Alkaloids > Others > Others
- Natural toxins > Phytotoxins > Alkaloids > Others

[Cross-references]
- CAS: 34316-15-9
- PubChem: 14372
- KNApSAcK: C00024634 C00024660
- PDB-CCD: CTI[PDBj]
- NIKKAJI: J19.428J
